MNXR106005: Major Facilitator(MFS)

Reaction: propanoate (MNXM1094052) [side 1] + 2-oxoglutarate (MNXM1368744) [side 2] = propanoate (MNXM1094052) [side 2] + 2-oxoglutarate (MNXM1368744) [side 1]
Mass and charge balanced. Transport between compartments.
EC numbers: 2.A.1.13.1

The same reaction in each source database:
- BiGG r2103 (Major Facilitator(MFS)): 2-Oxoglutarate [cytosol] + Propionate (n-C3:0) [extracellular] = Propionate (n-C3:0) [cytosol] + 2-Oxoglutarate [extracellular]
- VMH r2103: Propionate [cytosol] + 2-Oxoglutarate [extracellular] => 2-Oxoglutarate [cytosol] + Propionate [extracellular]
